Compound: beta-D-Glucosyl crocetin
KEGG compound C19867

Properties:
Formula: C26H34O9
Exact mass: 490.2203
Mol weight: 490.54

Reactions:
UDP-glucose + Crocetin <=> UDP + beta-D-Glucosyl crocetin (R09757, EC 2.4.1.271)
UDP-glucose + beta-D-Glucosyl crocetin <=> UDP + Bis(beta-D-glucosyl) crocetin (R09758, EC 2.4.1.271)
UDP-glucose + beta-D-Glucosyl crocetin <=> UDP + beta-D-Gentiobiosyl crocetin (R10988, EC 2.4.1.330)

Pathways:
Biosynthesis of various plant secondary metabolites (map00999)
Metabolic pathways (map01100)
Biosynthesis of secondary metabolites (map01110)

Modules:
Crocin biosynthesis, crocetin => crocin (M00900)

Classification:
Phytochemical compounds > Terpenoids > Carotenoids and apocarotenoids > Apocarotenoids

Cross-references:
PubChem: 135626334
KNApSAcK: C00023155
